Pathway figure: Progressive cleavages of the amyloid beta (AB) precursor protein (APP) transmembrane domain
Paper: New Insights Into the Pathogenesis of Alzheimer's Disease. Liyuan Fan, et al. Front Neurol. 2019;10:1312. PMC6965067, Figure 1

Caption: Schematic diagram of the progressive cleavages of the amyloid beta (Aβ) precursor protein (APP) transmembrane domain. Aβ peptide is generated from APP processing via the amyloidogenic pathway (B). (A,C) are non-amyloidogenic pathological pathway under physiological conditions.
